UBE2K (ubiquitin-conjugating enzyme E2K)
Signalling relations curated in SPIKE. Organism: Homo sapiens.

Upstream: MYC activates (+) UBE2K by transcription regulation. MYC putative target genes [Zeller 2006, PMID 17093053]
Upstream: HTT regulates (effect not stated) UBE2K by indirect. Extracted automatically from Kegg XML filespath:hsa05040
Interacts with: HTT (IP) [PMID 16713569]; DSTYK (Y2H) [PMID 17145710, 17353931]; NME2 (Y2H) [PMID 17145710, 17353931]; TP53 (IP) [PMID 16713569]; PIAS4 (IP) [PMID 15383276, 16713569]; HLA-B (Y2H) [PMID 17145710, 17353931]; PCBP3 (IP) [PMID 16713569]; NARF (Y2H) [PMID 19549727]; SIAH1 (Y2H) [PMID 19549727]; VHL (Y2H) [PMID 17145710]; IKBKE (Y2H) [PMID 17145710, 17353931]